Therapeutic targeting of fucosylation
l-Fucose: a dietary sugar with multifaceted potential in the biology and therapy of cancer. Amirreza Bitaraf, et al. Nat Rev Cancer. 2026 Apr;26(4). PMC13131010, F3

l-Fucose (LF) analogues and inhibitors developed to date selectively target FUT activity and reduce the global levels of fucosylated glycopeptides present on the cell surface or secreted into the extracellular compartment. Fluorinated LF analogues (yellow-outlined red triangles; including 2-fluoro-l-fucose (2FF), 2F-peracetyl-fucose, 6,6-difluoro-LF, 5-thio-fucose) act as substrate-level competitive inhibitors that bind to the active site of fucosyltransferases (FUTs) and obstruct the binding and conjugation of the endogenous substrate guanosine diphosphate (GDP)-fucose. Direct inhibitors of FUT8 (5-alkynyloxyfuranoses) can specifically target the fucosylation mediated by this FUT. Unlike free LF, which is phosphorylated, GDP-coupled and goes on to serve as a FUT substrate, fluorinated rhamnoside and its derivatives (for example, fluorinated rhamnoside, Fucotrim I, Fucotrim II) all work similarly, by substrate-level competition with GDP-mannose for binding to GDP-mannose 4,6-dehydratase (GMD), depleting the pools of GDP-fucose generated from the de novo pathway. Fucostatin I and II are fucose analogues, which are phosphorylated by fucokinase (FUK) and inhibit GMD to suppress normal GDP-fucose conversion. GDP-fucose-pyrophosphorylase (GFPP)-competitive inhibitors, such as fucose-1-P analogues (Fucostatin II (allosteric binding to GMD), A2FF1P, B2FF1P), will restrict fucose-1-phosphate conversion into GDP-fucose, via another competitive substrate mechanism. Alkynyl-modified LF is incorporated into cellular pathways as a metabolite and interferes with either de novo or salvage pathway-mediated synthesis of GDP-fucose. Where 5-alkynyl-fucose suppresses the FUK or GFPP enzymes, 6-alkynyl-l-fucose inhibits the GDP-4-keto-6-deoxymannose-3,5-epimerase-4-reductase (FX) enzyme. ER, endoplasmic reticulum; POFUT1, protein O-fucosyltransferase 1

Possible Homo sapiens genes, matched automatically to the figure's text: FUT8, FUT5, FUT9, FUT4, FUT1, FUT2, FUT3, FUT7, FUT6, POFUT1, POFUT2
